MNXR111916: (2E,6E)-farnesyl-diphosphate diphosphate-lyase [(E)-alpha-bisabolene-forming]

Reaction: diphosphate (MNXM11) + (E,R)-alpha-bisabolene (MNXM731016) = (2E,6E)-farnesyl diphosphate (MNXM1363833)
Mass and charge balanced.
Compounds:
- diphosphate (MNXM11; chebi:33019), HO7P2, charge -3, SMILES [H]OP(=O)([O-])OP(=O)([O-])[O-]
- (E,R)-alpha-bisabolene (MNXM731016; chebi:49243), C15H24, charge 0, SMILES CC(C)=CC/C=C(\C)[C@H]1CC=C(C)CC1
- (2E,6E)-farnesyl diphosphate (MNXM1363833; chebi:175763), C15H25O7P2, charge -3, SMILES CC(C)=CCC/C(C)=C/CC/C(C)=C/COP(=O)([O-])OP(=O)([O-])[O-]
EC numbers: 4.2.3.38 (alpha-bisabolene synthase)

The same reaction in each source database:
- KEGG R08370 ((2E,6E)-farnesyl-diphosphate diphosphate-lyase [(E)-alpha-bisabolene-forming]): trans,trans-Farnesyl diphosphate <=> (E)-alpha-Bisabolene + Diphosphate
- MetaCyc RXN-8550: (2E,6E)-farnesyl diphosphate => (E)-alpha-bisabolene + diphosphate
- Rhea 25436: (2E,6E)-farnesyl diphosphate = (E,R)-alpha-bisabolene + diphosphate
- ModelSEED rxn39895 ((2E,6E)-farnesyl-diphosphate diphosphate-lyase [(E)-alpha-bisabolene-forming]): Farnesyldiphosphate = PPi + H+ + (E)-alpha-Bisabolene
